peptidyl-dipeptidase A
Rhea reaction RHEA:63560

Enzyme classification: EC 3.4.15.1, peptidyl-dipeptidase A
Equation: angiotensin I + H2O = L-histidyl-L-leucine + angiotensin II
Left side:
- angiotensin I [angiotensin I dizwitterion]: CHEBI:147350; formula C62H89N17O14, charge 0; SMILES CC[C@H](C)[C@H](NC(=O)[C@H](Cc1ccc(O)cc1)NC(=O)[C@@H](NC(=O)[C@H](CCCNC(N)=[NH2+])NC(=O)[C@@H]([NH3+])CC(=O)[O-])C(C)C)C(=O)N[C@@H](Cc1cnc[nH]1)C(=O)N1CCC[C@H]1C(=O)N[C@@H](Cc1ccccc1)C(=O)N[C@@H](Cc1c[nH]cn1)C(=O)N[C@@H](CC(C)C)C(=O)[O-]
- H2O [water]: CHEBI:15377; formula H2O, charge 0; SMILES O
Right side:
- L-histidyl-L-leucine [His-Leu zwitterion]: CHEBI:147392; formula C12H20N4O3, charge 0; SMILES CC(C)C[C@H](NC(=O)[C@@H]([NH3+])Cc1c[nH]cn1)C(=O)[O-]
- angiotensin II [Ile5-angiotensin II dizwitterion]: CHEBI:58506; formula C50H71N13O12, charge 0; SMILES CC[C@H](C)[C@H](NC(=O)[C@H](Cc1ccc(O)cc1)NC(=O)[C@@H](NC(=O)[C@H](CCCNC(N)=[NH2+])NC(=O)[C@@H]([NH3+])CC(=O)[O-])C(C)C)C(=O)N[C@@H](Cc1cnc[nH]1)C(=O)N1CCC[C@H]1C(=O)N[C@@H](Cc1ccccc1)C(=O)[O-]
Reaction SMILES (left to right): CC[C@H](C)[C@H](NC(=O)[C@H](CC1=CC=C(O)C=C1)NC(=O)[C@@H](NC(=O)[C@H](CCCNC(N)=[NH2+])NC(=O)[C@@H]([NH3+])CC(=O)[O-])C(C)C)C(=O)N[C@@H](CC1=CN=CN1)C(=O)N1CCC[C@H]1C(=O)N[C@@H](CC1=CC=CC=C1)C(=O)N[C@@H](CC1=CNC=N1)C(=O)N[C@@H](CC(C)C)C(=O)[O-].[H]O[H]>>CC(C)C[C@H](NC(=O)[C@@H]([NH3+])CC1=CNC=N1)C(=O)[O-].CC[C@H](C)[C@H](NC(=O)[C@H](CC1=CC=C(O)C=C1)NC(=O)[C@@H](NC(=O)[C@H](CCCNC(N)=[NH2+])NC(=O)[C@@H]([NH3+])CC(=O)[O-])C(C)C)C(=O)N[C@@H](CC1=CN=CN1)C(=O)N1CCC[C@H]1C(=O)N[C@@H](CC1=CC=CC=C1)C(=O)[O-]
Status: approved, chemically balanced.
Gene Ontology function: GO:0008241 peptidyl-dipeptidase activity
Cross-references: MetaCyc RXN-19946

Enzymes curated in Swiss-Prot (9 proteins, 9 organisms):
- Homo sapiens (Human): ACE, Angiotensin-converting enzyme (P12821; physiological direction left-to-right; experimental; PMID:11432860, PMID:1851160, PMID:19773553, PMID:23056909, PMID:4322742, PMID:6270633)
- Mus musculus (Mouse): Ace, Angiotensin-converting enzyme (P09470; physiological direction left-to-right; experimental; PMID:11303049)
- Oryctolagus cuniculus (Rabbit): ACE, Angiotensin-converting enzyme (P12822; physiological direction left-to-right; experimental; PMID:7902354)
- Bos taurus (Bovine): ACE, Angiotensin-converting enzyme (P12820; physiological direction left-to-right; by similarity)
- Gallus gallus (Chicken): ACE, Angiotensin-converting enzyme (Q10751; physiological direction left-to-right; by similarity)
- Mesocricetus auratus (Golden hamster): Ace, Angiotensin-converting enzyme (Q50JE5; physiological direction left-to-right; by similarity)
- Pan troglodytes (Chimpanzee): ACE, Angiotensin-converting enzyme (Q9GLN7; physiological direction left-to-right; by similarity)
- Rattus norvegicus (Rat): Ace, Angiotensin-converting enzyme (P47820; physiological direction left-to-right; by similarity)
- Sus scrofa (Pig): ACE, Angiotensin-converting enzyme (F1RRW5; physiological direction left-to-right; by similarity)

Literature: PMID:10969042
